L-threonine degradation IV

Source: MetaCyc pathway diagram

Processes:
1. thr => gly + acetaldehyde
   catalysed by: low-specificity L-threonine aldolase; LtaE
2. NAD+ + acetaldehyde + coenzyme A <=> NADH + acetyl-CoA + H+
   catalysed by: MhpF; acetaldehyde dehydrogenase; AdhE; 133318 [chloroplast]; TodI; DmpF; aldehyde dehydrogenase; CmtH; AdhE (needs or is activated by 3-pyridinecarboxaldehyde adenine dinucleotide, NAD+, Fe2+, a thiol) (inhibited by AMP, benzaldehyde, guaiacol, ADP-D-ribose); EutE

Identifier: PWY-5436
